Organism: Lysinibacillus sphaericus (strain C3-41)

Sub-pathway: sulfite from sulfate
Member: Adenosine 5'-phosphosulfate reductase, gene cysH (Bsph_0598), UniProt B1HXC6, EC 1.8.4.10
  [thioredoxin]-disulfide + sulfite + AMP + 2 H(+) = adenosine 5'-phosphosulfate + [thioredoxin]-dithiol [RHEA:21976]
  Cofactors: [4Fe-4S] cluster
  Location: Cytoplasm
  Evidence for the pathway: by sequence model
Step 1 of 3: Sulfate adenylyltransferase, gene sat (Bsph_0600), UniProt B1HXC8, EC 2.7.7.4
  sulfate + ATP + H(+) = adenosine 5'-phosphosulfate + diphosphate [RHEA:18133]
  Evidence for the pathway: by sequence model

Sub-pathway: hydrogen sulfide from sulfite (NADPH route)
Step 1 of 1: Sulfite reductase [NADPH] hemoprotein beta-component, gene cysI (Bsph_0593), UniProt B1HXC1, EC 1.8.1.2
  hydrogen sulfide + 3 NADP(+) + 3 H2O = sulfite + 3 NADPH + 4 H(+) [RHEA:13801]
  Cofactors: siroheme, [4Fe-4S] cluster
  Evidence for the pathway: by sequence model

Pathway: hydrogen sulfide biosynthesis (sulfur metabolism) in Lysinibacillus sphaericus (strain C3-41).
